A KEGG ortholog group

Reactions catalysed
- p-Benzoquinone + Selenite + H2O + 2 H+ <=> Hydroquinone + Selenate (R13388)

Pathways
- Selenocompound metabolism (map00450)

Functional classification
- Enzymes > 1. Oxidoreductases > 1.97  Other oxidoreductases > 1.97.1  Sole sub-subclass for oxidoreductases that do not belong in the other subclasses > 1.97.1.14  selenate reductase (quinol)

The ortholog described above: selenate reductase (quinol) subunit A
KEGG ortholog K27874
Symbol: srdA
EC: 1.97.1.14

Cross-references
- COG: COG0243

References
- Kuroda M et al. Molecular cloning and characterization of the srdBCA operon, encoding the respiratory selenate reductase complex, from the selenate-reducing bacterium Bacillus selenatarsenatis SF-1. J Bacteriol 193:2141-8 (2011) doi:10.1128/JB.01197-10
